Reaction: Starch, structure 2 (1,6-{2[1,4-Glc], [1,4-Glc]}) + 8 D-glucose = Starch, structure 1 (1,6-{7[1,4-Glc], 4[1,4-Glc]}) + 8 H2O
Mass and charge balanced.
Compounds:
- Starch, structure 2 (1,6-{2[1,4-Glc], [1,4-Glc]}) (MNXM12953; biggM:strch2), C18H32O16, charge 0, SMILES OCC1OC(OC2C(CO)OC(OCC3OC(O)C(O)C(O)C3O)C(O)C2O)C(O)C(O)C1O
- D-glucose (MNXM1364061; chebi:4167), C6H12O6, charge 0, SMILES OC[C@H]1OC(O)[C@H](O)[C@@H](O)[C@@H]1O
- Starch, structure 1 (1,6-{7[1,4-Glc], 4[1,4-Glc]}) (MNXM21840; biggM:strch1), C66H112O56, charge 0, SMILES OCC1OC(OC2C(CO)OC(OC3C(CO)OC(OC4C(CO)OC(OCC5OC(OC6C(CO)OC(OC7C(CO)OC(OC8C(CO)OC(OC9C(CO)OC(OC%10C(CO)OC(OC%11C(CO)OC(O)C(O)C%11O)C(O)C%10O)C(O)C9O)C(O)C8O)C(O)C7O)C(O)C6O)C(O)C(O)C5O)C(O)C4O)C(O)C3O)C(O)C2O)C(O)C(O)C1O
- H2O (WATER; mnx:WATER), H2O, charge 0, SMILES [H]O[H]

The same reaction in each source database:
- BiGG: 8 D-Glucose + Starch, structure 2 (1,6-{2[1,4-Glc], [1,4-Glc]}) = 8 H2O H2O + Starch, structure 1 (1,6-{7[1,4-Glc], 4[1,4-Glc]})
- VMH: 8 Water + starch, structure 1 (1,6-{7[1,4-Glc], 4[1,4-Glc]}) => 8 D-glucose + starch, structure 2 (1,6-{2[1,4-Glc], [1,4-Glc]})

Names: Alpha-amylase, extracellular (strch1 -> strch2)

Source identifiers: BiGG AMY1e, VMH AMY1e, VMH AMY1epp
MetaNetX MNXR95832
